Reaction: N(1),N(12)-diacetylspermine (MNXM4676) + O2 (MNXM735438) + H2O (WATER) = N(1)-acetylspermidine (MNXM501) + H2O2 (MNXM732620) + 3-acetamidopropanal (MNXM771)
Mass and charge balanced.

The same reaction in each source database:
- BiGG: N1-Acetylspermidine + Hydrogen peroxide + 3-acetamidopropanal = H2O H2O + O2 O2 + N(1),N(12)-diacetylsperminium(2+)
- BiGG: Hydrogen peroxide + 3-acetamidopropanal + N1-Acetylspermidine = H2O H2O + O2 O2 + N(1),N(12)-diacetylsperminium(2+)
- MetaCyc: N1,N12-diacetylspermine + dioxygen + H2O => N1-acetylspermidine + 3-acetamidopropanal + hydrogen peroxide
- Rhea: N(1),N(12)-diacetylspermine + O2 + H2O = 3-acetamidopropanal + N(1)-acetylspermidine + H2O2
- ModelSEED: H2O + O2 + N1,N12-Diacetylspermine = H2O2 + N1-Acetylspermidine + 3-Acetamidopropanal
- VMH: Water + O2 + N(1),N(12)-diacetylsperminium(2+) => Hydrogen peroxide + N(1)-acetylspermidinium(2+) + acetamidopropanal
- VMH: O2 + Water + N(1),N(12)-diacetylsperminium(2+) => Hydrogen peroxide + N(1)-acetylspermidinium(2+) + acetamidopropanal

Names: RE1538; RXN-10460.c; N(1)-acetylpolyamine oxidase
EC numbers: 1.5.3.13 (N(1)-acetylpolyamine oxidase)
Source identifiers: BiGG RE1538C, BiGG RE1538X, MetaCyc RXN-10460, Rhea 25868, ModelSEED rxn20933, VMH RE1538C, VMH RE1538X
MetaNetX MNXR103520
